RHEA:44476: 1-O-alkyl-2-acetylglycerol + a 1,2-diacyl-sn-glycero-3-phosphocholine = 1-O-alkyl-2-acetyl-3-acylglycerol + a monoacyl-sn-glycero-3-phosphocholine

Participants:
- 1-O-alkyl-2-acetylglycerol [1-alkyl-2-acetylglycerol]: CHEBI:75882; formula C5H9O4R, charge 0; SMILES *OCC(CO)OC(C)=O
- a 1,2-diacyl-sn-glycero-3-phosphocholine [1,2-diacyl-sn-glycero-3-phosphocholine]: CHEBI:57643; formula C10H18NO8PR2, charge 0; SMILES [1*]C(=O)OC[C@H](COP(=O)([O-])OCC[N+](C)(C)C)OC([2*])=O
- 1-O-alkyl-2-acetyl-3-acylglycerol: CHEBI:189574; formula C6H8O5R2, charge 0; SMILES *OCC(COC(*)=O)OC(C)=O
- a monoacyl-sn-glycero-3-phosphocholine [acyl-sn-glycero-3-phosphocholine]: CHEBI:84465; formula C9H19NO7PR, charge 0; SMILES *OC[C@H](COP(=O)([O-])OCC[N+](C)(C)C)O*
Reaction SMILES (left to right): *OCC(CO)OC(C)=O.[1*]C(=O)OC[C@]([H])(COP(=O)([O-])OCC[N+](C)(C)C)OC([2*])=O>>*OCC(COC(*)=O)OC(C)=O.*OC[C@H](COP(=O)([O-])OCC[N+](C)(C)C)O*
Status: approved, chemically balanced.
General form of 3 reaction(s):
- a 1-O-alkyl-2-acetyl-sn-glycerol + a 1,2-diacyl-sn-glycero-3-phosphocholine = a 1-O-alkyl-2-acetyl-3-acyl-sn-glycerol + a monoacyl-sn-glycero-3-phosphocholine (RHEA:44460)
- 1-O-alkyl-2-acetylglycerol + a 1,2-diacyl-sn-glycero-3-phosphocholine = 1-O-alkyl-2-acetyl-3-acylglycerol + a 2-acyl-sn-glycero-3-phosphocholine (RHEA:78047)
- 1-O-alkyl-2-acetylglycerol + a 1,2-diacyl-sn-glycero-3-phosphocholine = 1-O-alkyl-2-acetyl-3-acylglycerol + a 1-acyl-sn-glycero-3-phosphocholine (RHEA:78051)

Literature: PMID:17626977
